baricitinib
organism not stated, Comparative Toxicogenomics Database, MeSH C000596027

Baricitinib results in decreased activity of protein:
- JAK1, JAK2 (PMID 23968543)
